Reaction: (R)-lipoamide (MNXM1024) + H(+) (MNXM1) + 3-methyl-2-oxobutanoate (MNXM732866) = CO2 (MNXM13) + S(8)-(2-methylpropanoyl)dihydrolipoamide (MNXM740144)
Mass and charge balanced.
Compounds:
- (R)-lipoamide (MNXM1024; chebi:83094), C8H15NOS2, charge 0, SMILES NC(=O)CCCC[C@@H]1CCSS1
- H(+) (MNXM1; mnx:PROTON), H, charge 1, SMILES [H+]
- 3-methyl-2-oxobutanoate (MNXM732866; chebi:11851), C5H7O3, charge -1, SMILES CC(C)C(=O)C(=O)[O-]
- CO2 (MNXM13; chebi:16526), CO2, charge 0, SMILES O=C=O
- S(8)-(2-methylpropanoyl)dihydrolipoamide (MNXM740144; chebi:17577), C12H23NO2S2, charge 0, SMILES CC(C)C(=O)SCCC(S)CCCCC(N)=O

The same reaction in each source database:
- BiGG: CO2 CO2 + S-(2-Methylpropanoyl)-dihydrolipoamide = 3-Methyl-2-oxobutanoate + H+ + Lipoamide C8H15NOS2
- BiGG: CO2 CO2 + S-(2-Methylpropanoyl)-dihydrolipoamide = 3-Methyl-2-oxobutanoate + Lipoamide C8H15NOS2
- VMH: h + 3-methyl-2-oxobutanoate + lipoamide => Carbon dioxide + S-(2-Methylpropanoyl)-dihydrolipoamide

Names: 3-Methyl-2-oxobutanoate:lipoamide oxidoreductase(decarboxylating and acceptor-2-methylpropanoylating); 3-methyl-2-oxobutanoate:[dihydrolipoyllysine-residue (2-methylpropanoyl)transferase] lipoyllysine 2-oxidoreductase (decarboxylating, acceptor-2-methylpropanoylating); 3-methyl-2-oxobutanoate dehydrogenase (2-methylpropanoyl-transferring)
EC numbers: 1.2.4.4 (3-methyl-2-oxobutanoate dehydrogenase (2-methylpropanoyl-transferring))
Source identifiers: BiGG 3M2OBLOXRD, BiGG BKDA2, BiGG r0385, VMH 3M2OBLOXRD, VMH r0385
MetaNetX MNXR152647
